EC 3.4.21.71: Pancreatic elastase II (BRENDA)
Reaction: Preferential cleavage: Leu-/-, Met-/- and Phe-/-. Hydrolyses elastin
Class: Hydrolases > Acting on peptide bonds (peptidases) > Serine endopeptidases
Synonyms: Elastase 2, bovine pancreatic elastase, GICP, ELA2, neutrophil elastase 2, elastase-2, ELA-2

Protein in Homo sapiens: studied in [Fletcher 1987, Shirasu 1987, Davril 1987, Lindkvist 2006, Bonnart 2010, Rogers 2010, Di Cerbo 2015, Julier 2015]
Natural substrates and products in Homo sapiens: the enzyme is formed by activation of proelastase II from mammalian pancreas by trypsin, usually only one of the pancreatic elastases (see also EC 3.4.21.36) is expressed in a given species [Fletcher 1987, Shirasu 1987, Davril 1987]; (pro)-filaggrin + H2O -> ? (direct degradation) [Bonnart 2010]; collagen fiber + H2O -> ? [Di Cerbo 2015]; elastic fiber + H2O -> ? [Di Cerbo 2015]; Fibronectin + H2O -> ? [Julier 2015]
Substrates and products in Homo sapiens: Elastin + H2O -> Hydrolyzed elastin [Fletcher 1987, Shirasu 1987, Davril 1987]; N-succinyl-Ala-ALa-Pro-Leu-P-nitroanilide + H2O -> ? [Lindkvist 2006]
Metals and ions in Homo sapiens: Ca2+ [Lindkvist 2006]
Activators (+) in Homo sapiens: the enzyme needs to be proteolytically activated e.g. by trypsin, proelastase 2 is not activated by cathepsin B [Lindkvist 2006]; kallikrein 5 (kallikrein 5 leads to an elastolytic activity increase of 4times compared with the basal activity level of pro-elastase 2) [Bonnart 2010]
Inhibitors (-) in Homo sapiens: alpha1-Aantichymotrypsin [Davril 1987]; Human alpha1-proteinase inhibitor [Davril 1987]; secretory leukoprotease inhibitor [Bonnart 2010]; skin-derived antileukoprotease [Bonnart 2010]
Ki in Homo sapiens: 0.0000143 mM for skin-derived antileukoprotease (pH and temperature not specified in the publication) [Bonnart 2010]; 0.0000299 mM for secretory leukoprotease inhibitor (pH and temperature not specified in the publication) [Bonnart 2010]
Function in Homo sapiens: physiological function (elastase 2 impairs skin barrier function in Netherton syndrome through filaggrin and lipid misprocessing. The enzyme is a major protease driving the pathogenesis of Netherton syndrome) [Bonnart 2010]; physiological function (expression of ELA2 is associated with histone acetylation in leukemic cell lines. DNA methylation and transcript levels of ELA2 in chronic myeloid leukemia are not correlated) [Rogers 2010]; physiological function (the enzyme's biological functions include involvement in migration of neutrophils by means of focal proteolysis, killing of microorganisms, and degradation/activation of various proteins including cytokines, chemokines and ECM proteins) [Di Cerbo 2015]
Expression in Homo sapiens: down-regulated (serum neutrophil elastase 2 concentration is significantly decreased in patients treated with the dietary supplement) [Di Cerbo 2015]; up-regulated (serum elastase 2 concentration was higher in patients affected by photoaging if compared with healthy controls compared with subjects receiving placebo 2 weeks after the end of treatment) [Di Cerbo 2015]
Localisation in Homo sapiens: extracellular (pancreatic juice) [Lindkvist 2006]; lysosome [Rogers 2010]
Source tissue in Homo sapiens: pancreas [Fletcher 1987, Shirasu 1987, Davril 1987]; pancreatic juice [Lindkvist 2006]; epidermis (localized to keratohyalin granules) [Bonnart 2010]; keratinocyte [Bonnart 2010]; ALL-SIL cell [Rogers 2010]; chronic myeloid leukemia cell [Rogers 2010]; K-562 cell [Rogers 2010]; THP-1 cell [Rogers 2010]; neutrophil [Di Cerbo 2015, Julier 2015]; serum [Di Cerbo 2015]
Post-translational modification in Homo sapiens: proteolytic modification (the enzyme needs to be proteolytically activated e.g. by trypsin, proelastase 2 is not activated by cathepsin B) [Lindkvist 2006]
Molecular weight in Homo sapiens: primary structure determined by sequence analysis of cloned mRNA [Fletcher 1987]
pH optimum in Homo sapiens: 7.5-8 (assay at) [Lindkvist 2006]
Purification in Homo sapiens: proelastase 2 from pancreatic juice by anion and cation exchange chromatography [Lindkvist 2006]
Names used in Homo sapiens: Elastase 2 [Lindkvist 2006, Bonnart 2010, Rogers 2010]; ELA2 [Bonnart 2010, Rogers 2010]; neutrophil elastase 2 [Di Cerbo 2015]; elastase-2 [Julier 2015]

Protein in Rattus norvegicus: rat, male Wistar [Szilagyi 1995]
Natural substrates and products in Rattus norvegicus: Somatostatin-14 + H2O -> ? (hydrolytic enzyme required for intestinal digestion of food stuff, natural substrates are proteins, protein fragments and peptides, greater affinity for natural substrates than for synthetics, specifically involved in the regulation of biological functions of somatostatin-14 in the gastrointestinal tract) [Szilagyi 1995]
Substrates and products in Rattus norvegicus: elastin-Congo red is no substrate [Szilagyi 1995]; SMS 201-995 + H2O -> ? [Szilagyi 1995]; Somatostatin-14 + H2O -> ? [Szilagyi 1995]; Suc-Ala-Ala-Pro-Met-p-nitroanilide + H2O -> p-nitroaniline + Suc-Ala-Ala-Pro-Met [Szilagyi 1995]; Suc-Ala-Ala-Val-Ala-p-nitroanilide + H2O -> p-nitroaniline + Suc-Ala-Ala-Val-Ala [Szilagyi 1995]; Suc-Tyr-Leu-Val-p-nitroanilide + H2O -> p-nitroaniline + Suc-Tyr-Leu-Val [Szilagyi 1995]
Metals and ions in Rattus norvegicus: increasing Ca2+ activity has no effect on elastase activity [Szilagyi 1995]
Inhibitors (-) in Rattus norvegicus: 3,4-dichloroisocoumarin (causes total inhibition) [Szilagyi 1995]; diisopropyl fluorophosphate (causes total inhibition) [Szilagyi 1995]; enzyme activity is not affected by TPCK nor by phosphoramidon [Szilagyi 1995]; N-alpha-tosyl-L-lysine-chloromethyl ketone (most potent inhibitor) [Szilagyi 1995]; phenylmethylsulfonyl fluoride (1 mM, 50% inhibition) [Szilagyi 1995]; Soybean trypsin inhibitor (most potent inhibitor) [Szilagyi 1995]
KM in Rattus norvegicus: 0.089 mM for Somatostatin-14 (pH 8.0, 25°C) [Szilagyi 1995]; 1.567 mM for Suc-Ala-Ala-Pro-Met-p-nitroanilide (pH 8.0, 25°C) [Szilagyi 1995]
Specific activity in Rattus norvegicus: specific activity 118.83, activity of the enzyme is determined by its ability to degrade 125I-S-14, ng degraded/mg protein [Szilagyi 1995]
Post-translational modification in Rattus norvegicus: no carbohydrate moiety detected in the structure [Szilagyi 1995]
Subunits in Rattus norvegicus: monomer (1 * 29000, SDS-PAGE) [Szilagyi 1995]
Molecular weight in Rattus norvegicus: 27260 Da (predicted from cDNA clone) [Szilagyi 1995]; 29000 Da (SDS-PAGE) [Szilagyi 1995]
pH range in Rattus norvegicus: 5-9 [Szilagyi 1995]
pI in Rattus norvegicus: 5.6-5.9 (isoelectric focusing) [Szilagyi 1995]
Cloning in Rattus norvegicus: cDNA clone isolated [Szilagyi 1995]

Protein in Bos taurus: bovine [Azuma 2001]
Substrates and products in Bos taurus: Gly-Ile-Asp-Val-Gln-Ile-Tyr + H2O -> Gly-Ile-Asp-Val-Gln + Ile-Tyr + ? (sequence in phenylalanine oxidase) [Azuma 2001]
Metals and ions in Bos taurus: most metal ions have almost no effect on the activity [Azuma 2001]
Inhibitors (-) in Bos taurus: chymostatin [Azuma 2001]; Cu2+ (1 mM, 50% inhibition) [Azuma 2001]; Elastinal [Azuma 2001]; Hg2+ (1 mM, 50% inhibition) [Azuma 2001]; leupeptin [Azuma 2001]; TLCK and TPCK have only a small effect on the activity [Azuma 2001]; NCDC [Azuma 2001]; phenylmethylsulfonyl fluoride (completely inhibited) [Azuma 2001]
KM in Bos taurus: 0.0083 mM for Gly-Ile-Asp-Val-Gln-Ile-Tyr (pH 8.0, 25°C) [Azuma 2001]
kcat in Bos taurus: 2.1 s-1 for Gly-Ile-Asp-Val-Gln-Ile-Tyr (pH 8.0, 25°C) [Azuma 2001]
Specific activity in Bos taurus: 4.76 µmol/min/mg [Azuma 2001]
Subunits in Bos taurus: monomer (1 * 29000, SDS-PAGE) [Azuma 2001]
Molecular weight in Bos taurus: 25000 Da (gel filtration) [Azuma 2001]; 29000 Da (SDS-PAGE) [Azuma 2001]
pH optimum in Bos taurus: 8-9 [Azuma 2001]
Thermal stability in Bos taurus: 40-50 °C (incubation of purified enzyme for 1 h causes a slight loss of activity, less than 10%) [Azuma 2001]
Names used in Bos taurus: bovine pancreatic elastase [Azuma 2001]; GICP [Azuma 2001]

Protein in Mus musculus: studied in [Bonnart 2010]
Natural substrates and products in Mus musculus: (pro)-filaggrin + H2O -> ? (direct degradation) [Bonnart 2010]
Activators (+) in Mus musculus: kallikrein 5 (kallikrein 5 leads to an elastolytic activity increase of 4times compared with the basal activity level of pro-ELA2) [Bonnart 2010]
Inhibitors (-) in Mus musculus: secretory leukoprotease inhibitor [Bonnart 2010]; skin-derived antileukoprotease [Bonnart 2010]
Function in Mus musculus: physiological function (elastase 2 impairs skin barrier function in Netherton syndrome through filaggrin and lipid misprocessing. The enzyme is a major protease driving the pathogenesis of Netherton syndrome. Transgenic elastase 2 mice display an ichthyotic phenotype) [Bonnart 2010]
Source tissue in Mus musculus: epidermis (localized to keratohyalin granules) [Bonnart 2010]
Names used in Mus musculus: ELA2 [Bonnart 2010]; Elastase 2 [Bonnart 2010]

References:
[Fletcher 1987] Fletcher, T.S.; Shen, W.F.; Largman, C. Primary structure of human pancreatic elastase 2 determined by sequence analysis of the cloned mRNA (1987), Biochemistry, 26, 7256-7261.
[Shirasu 1987] Shirasu, Y.; Yoshida, H.; Matsuki, S.; Takemura, K.; Ikeda, N.; Shimada, Y.; Ozawa, T.; Mikayama, T.; Iijima, H.; Ishida, A.; Sato, Y.; Tamai, Y.; Tanaka, J.; Ikenaga, H. Molecular cloning and expression in Escherichia coli of a cDNA encoding human pancreatic elastase 2 (1987), J. Biochem., 102, 1555-1563.
[Davril 1987] Davril, M.; Laine, A.; Hayem, A. Studies on the interactions of human pancreatic elastase 2 with human alpha 1-proteinase inhibitor and alpha 1-antichymotrypsin (1987), Biochem. J., 245, 699-704.
[Szilagyi 1995] Szilagyi, C.M.; Sarfati, P.; Pradayrol, L.; Morisset, J. Purification, characterization and substrate specificity of rat pancreatic elastase II (1995), Biochim. Biophys. Acta, 1251, 55-65.
[Azuma 2001] Azuma, K.; Banshou, Y.; Suzuki, H. Bovine pancreatic elastase II cleaves Gln-Ile bond (2001), J. Protein Chem., 20, 577-584.
[Lindkvist 2006] Lindkvist, B.; Fajardo, I.; Pejler, G.; Borgstrom, A. Cathepsin B activates human trypsinogen 1 but not proelastase 2 or procarboxypeptidase B (2006), Pancreatology, 6, 224-231.
[Bonnart 2010] Bonnart, C.; Deraison, C.; Lacroix, M.; Uchida, Y.; Besson, C.; Robin, A.; Briot, A.; Gonthier, M.; Lamant, L.; Dubus, P.; Monsarrat, B.; Hovnanian, A. Elastase 2 is expressed in human and mouse epidermis and impairs skin barrier function in Netherton syndrome through filaggrin and lipid misprocessing (2010), J. Clin. Invest., 120, 871-882.
[Rogers 2010] Rogers, S.L.; Zhao, Y.; Jiang, X.; Eaves, C.J.; Mager, D.L.; Rouhi, A. Expression of the leukemic prognostic marker CD7 is linked to epigenetic modifications in chronic myeloid leukemia (2010), Mol. Cancer, 9, 41.
[Di Cerbo 2015] Di Cerbo, A.; Laurino, C.; Palmieri, B.; Iannitti, T. A dietary supplement improves facial photoaging and skin sebum, hydration and tonicity modulating serum fibronectin, neutrophil elastase 2, hyaluronic acid and carbonylated proteins (2015), J. Photochem. Photobiol. B, 144C, 94-103.
[Julier 2015] Julier, Z.; Martino, M.M.; de Titta, A.; Jeanbart, L.; Hubbell, J.A. The TLR4 agonist fibronectin extra domain a is cryptic, exposed by elastase-2, use in a fibrin matrix cancer vaccine (2015), Sci. Rep., 5, 8569.